Biosynthesis of lomaiviticin A, lomaiviticin C, lomaiviticin D, lomaiviticin E in Salinispora tropica CNB-440

Organism: Salinispora tropica CNB-440 (NCBI taxon 369723)
Biosynthetic class: PKS, Type II; saccharide, hybrid/tailoring
Locus: CP000667.1, positions 2460444-2522674. Evidence linking the locus to the compound: Knock-out studies
Annotation: completeness complete, quality questionable.

Compounds
lomaiviticin A: C68H80N6O24, 1364.5224 Da; SMILES CC[C@@]1(OC2CC(OC)C(O)C(C)O2)[C@H](OC2CC(O)C(C(C)O2)N(C)C)C2=C(C3=C(C2=[N+]=[N-])C(=O)C2=C(O)C=CC(O)=C2C3=O)C(=O)[C@@H]1[C@H]1C(=O)C2=C([C@@H](O[C@H]3CC(O)[C@@H](C(C)O3)N(C)C)[C@@]1(CC)OC1CC(OC)C(O)C(C)O1)C(=[N+]=[N-])C1=C2C(=O)C2=C(O)C=CC(O)=C2C1=O; bioactivity: antibacterial, cytotoxic; database ids npatlas:NPA06818, pubchem:56841540, chemspider:10263582
lomaiviticin C: C68H84N4O24, 1340.5475 Da; SMILES O=C1C2=C(C([H])=C3C2=C(O)C4=C(O)C=CC(O)=C4C3=O)[C@@H](O[C@H]5O[C@@H](C)[C@@H](N(C)C)[C@@H](O)C5)[C@](O[C@@H]6O[C@@H](C)[C@H](O)[C@@H](OC)C6)(CC)C1C7[C@@](O[C@@H]8O[C@@H](C)[C@H](O)[C@@H](OC)C8)(CC)[C@H](O[C@H]9O[C@@H](C)[C@H](N(C)C)[C@@H](O)C9)C(C(C(C(C%10=C(O)C=CC(O)=C%10%11)=O)C%12C%11=O)=[N+]=[N-])=C%12C7=O; bioactivity: antibacterial, cytotoxic, DNA-interfering
lomaiviticin D: C69H86N4O24, 1354.5632 Da; SMILES O=C1C2=C(C([H])=C3C2=C(O)C4=C(O)C=CC(O)=C4C3=O)[C@@H](O[C@H]5O[C@@H](C)[C@@H](N(C)C)[C@@H](O)C5)[C@](O[C@@H]6O[C@@H](C)[C@H](O)[C@@H](OC)C6)(CC)C1C7[C@@](O[C@@H]8O[C@@H](C)[C@H](OC)[C@@H](OC)C8)(CC)[C@H](O[C@H]9O[C@@H](C)[C@H](N(C)C)[C@@H](O)C9)C(C(C(C(C%10=C(O)C=CC(O)=C%10%11)=O)C%12C%11=O)=[N+]=[N-])=C%12C7=O; bioactivity: antibacterial, cytotoxic, DNA-interfering
lomaiviticin E: C70H86N4O24, 1366.5632 Da; SMILES CC[C@@]1([C@H](C(=C2C(=CC3=C2C(=C4C(=O)C=CC(=O)C4=C3O)O)[C@H]1O[C@@H]5C[C@@H]([C@H]([C@@H](O5)C)N(C)C)O)O)[C@H]6C(=O)C7=C([C@H]([C@@]6(CC)O[C@H]8C[C@@H]([C@H]([C@@H](O8)C)OC)OC)O[C@@H]9C[C@@H]([C@H]([C@@H](O9)C)N(C)C)O)C(=[N+]=[N-])C1=C7C(=C2C(=O)C=CC(=O)C2=C1O)O)O[C@H]1C[C@@H]([C@H]([C@@H](O1)C)OC)OC; database ids npatlas:NPA08789

Genes, in cluster order
Strop_2172 (ABP54623.1; 524 aa, + strand): drug resistance transporter, EmrB/QacA subfamily. role: resistance/immunity
Strop_2173 (ABP54624.1; 161 aa, + strand): hypothetical protein
Strop_2174 (ABP54625.1; 276 aa, - strand): hypothetical protein
Strop_2175 (ABP54626.1; 316 aa, - strand): ABC transporter related. role: transport
Strop_2176 (ABP54627.1; 171 aa, - strand): Glyoxalase/bleomycin resistance protein/dioxygenase. role: resistance/immunity
Strop_2177 (ABP54628.1; 258 aa, - strand): hypothetical protein. predicted role: biosynthetic, additional; domains PF00561, Abhydrolase_6
Strop_2178 (ABP54629.1; 278 aa, - strand): transcriptional activator domain. role: regulation
Strop_2179 (ABP54630.1; 113 aa, - strand): hypothetical protein
Strop_2180 (ABP54631.1; 281 aa, + strand): transcriptional regulator, AraC family. role: regulation
Strop_2181 (ABP54632.1; 477 aa, + strand): NDP-hexose 2,3-dehydratase. role: precursor biosynthesis
Strop_2182 (ABP54633.1; 221 aa, - strand): hypothetical protein
Strop_2183 (ABP54634.1; 148 aa, - strand): Carboxymuconolactone decarboxylase
Strop_2184 (ABP54635.1; 275 aa, - strand): peptidase C26
Strop_2185 (ABP54636.1; 590 aa, + strand): monooxygenase, FAD-binding. role: tailoring
Strop_2186 (ABP54637.1; 488 aa, - strand): protoporphyrinogen oxidase. predicted role: biosynthetic, additional; domains DAO; EC 1.3.3.4
Strop_2187 (ABP54638.1; 368 aa, - strand): ParB domain protein nuclease
Strop_2188 (ABP54639.1; 503 aa, - strand): monooxygenase, FAD-binding. role: tailoring
Strop_2189 (ABP54640.1; 490 aa, - strand): monooxygenase, FAD-binding. role: tailoring
Strop_2190 (ABP54641.1; 263 aa, + strand): short-chain dehydrogenase/reductase SDR. role: scaffold biosynthesis; domain order PKS_KR
Strop_2191 (ABP54642.1; 290 aa, + strand): NmrA family protein. role: tailoring
Strop_2192 (ABP54643.1; 205 aa, - strand): hypothetical protein
Strop_2193 (ABP54644.1; 109 aa, - strand): Polyketide synthesis cyclase. role: scaffold biosynthesis
Strop_2194 (ABP54645.1; 261 aa, - strand): short-chain dehydrogenase/reductase SDR. role: scaffold biosynthesis; domain order PKS_KR
Strop_2195 (ABP54646.1; 345 aa, + strand): hydroxyneurosporene-O-methyltransferase. predicted role: biosynthetic, additional; EC 2.1.1.-
Strop_2196 (ABP54647.1; 503 aa, + strand): monooxygenase, FAD-binding. role: tailoring
Strop_2197 (ABP54648.1; 319 aa, + strand): cyclase/dehydrase. role: scaffold biosynthesis; domain order Polyketide_cyc2 - Polyketide_cyc2
Strop_2198 (ABP54649.1; 479 aa, + strand): monooxygenase, FAD-binding. predicted role: biosynthetic, additional
Strop_2199 (ABP54650.1; 492 aa, + strand): monooxygenase, FAD-binding. predicted role: biosynthetic, additional
Strop_2200 (ABP54651.1; 247 aa, + strand): hypothetical protein
Strop_2201 (ABP54652.1; 627 aa, - strand): hypothetical protein
Strop_2202 (ABP54653.1; 118 aa, - strand): 4Fe-4S ferredoxin, iron-sulfur binding domain protein
Strop_2203 (ABP54654.1; 264 aa, - strand): hypothetical protein
Strop_2204 (ABP54655.1; 500 aa, - strand): L-glutamine synthetase. EC 6.3.1.2
Strop_2205 (ABP54656.1; 484 aa, - strand): Amidase. predicted role: biosynthetic, additional
Strop_2206 (ABP54657.1; 428 aa, + strand): Adenylosuccinate lyase. predicted role: biosynthetic, additional; EC 4.3.2.2
Strop_2207 (ABP54658.1; 133 aa, + strand): GCN5-related N-acetyltransferase
Strop_2208 (ABP54659.1; 589 aa, - strand): ABC transporter related. role: transport
Strop_2209 (ABP54660.1; 106 aa, - strand): Rieske (2Fe-2S) domain protein
Strop_2210 (ABP54661.1; 136 aa, + strand): Glyoxalase/bleomycin resistance protein/dioxygenase. role: resistance/immunity
Strop_2211 (ABP54662.1; 265 aa, + strand): Glyoxalase/bleomycin resistance protein/dioxygenase. role: resistance/immunity
Strop_2212 (ABP54663.1; 520 aa, - strand): TAP domain protein. predicted role: biosynthetic, additional; domains PF00561
Strop_2213 (ABP54664.1; 380 aa, - strand): protein of unknown function DUF1205. predicted role: biosynthetic, additional; domains MGT
Strop_2214 (ABP54665.1; 371 aa, - strand): O-methyltransferase, family 2. predicted role: biosynthetic, additional
Strop_2215 (ABP54666.1; 313 aa, + strand): hypothetical protein
Strop_2216 (ABP54667.1; 328 aa, + strand): NAD-dependent epimerase/dehydratase. role: precursor biosynthesis; domain order NAD_binding_4
Strop_2217 (ABP54668.1; 203 aa, + strand): dTDP-4-dehydrorhamnose 3,5-epimerase. role: precursor biosynthesis; domains dTDP_sugar_isom; EC 5.1.3.13
Strop_2218 (ABP54669.1; 337 aa, + strand): oxidoreductase domain protein. predicted role: biosynthetic, additional
Strop_2219 (ABP54670.1; 244 aa, - strand): hypothetical protein
Strop_2220 (ABP54671.1; 346 aa, - strand): protein of unknown function DUF1205. predicted role: biosynthetic, additional; domains MGT
Strop_2221 (ABP54672.1; 403 aa, - strand): DegT/DnrJ/EryC1/StrS aminotransferase. role: precursor biosynthesis; domain order Aminotran_1_2
Strop_2222 (ABP54673.1; 335 aa, + strand): dTDP-glucose 4,6-dehydratase. role: precursor biosynthesis; domain order NAD_binding_4; EC 4.2.1.46
Strop_2223 (ABP54674.1; 423 aa, + strand): beta-ketoacyl synthase. role: scaffold biosynthesis (shown by knock-out); domain order PKS_KS(Iterative-KS)
Strop_2224 (ABP54675.1; 428 aa, + strand): beta-ketoacyl synthase. role: scaffold biosynthesis; domain order PKS_KS(Iterative-KS)
Strop_2225 (ABP54676.1; 84 aa, + strand): phosphopantetheine-binding. role: scaffold biosynthesis; domain order ACP
Strop_2226 (ABP54677.1; 327 aa, + strand): acyl transferase domain protein. role: precursor biosynthesis; domain order PKS_AT
Strop_2227 (ABP54678.1; 324 aa, + strand): hypothetical protein. role: precursor biosynthesis
Strop_2229 (ABP54679.1; 160 aa, + strand): transcriptional regulator, AraC family. predicted role: regulatory
Strop_2230 (ABP54680.1; 290 aa, + strand): Glucose-1-phosphate thymidylyltransferase. role: precursor biosynthesis; domains NTP_transf_3; EC 2.7.7.24

References: PMID 23649992, PMID 24848236, PMID 25045187, PMID 24383813, PMID 22963534, PMID 11457405